Data on one enzyme class from the literature (BRENDA) (part 11 of 12)

Crystal structure:
- apo DicPAH and DicPAH complexed with dihydrobiopterin (BH2) and FeIII are crystallized by the hanging-drop vapour-diffusion method. Crystals of apo DicPAH and the DicPAH-BH2-FeIII complex diffract to 2.6 and 2.07 A resolution, respectively, and belong to space group P21, with unit-cell parameters a = 70.02, b = 85.43, c = 74.86 A, beta= 110.12° and a = 70.97, b = 85.33, c = 74.89 A, beta = 110.23°, respectively; Dictyostelium discoideum [Zhuang 2010]
- crystal structure of ternary complex of catalytic domain, Fe2+ form, with tetrahydrobiopterin and 3-(2-thienyl)-L-alanine; Homo sapiens [Andreas Andersen 2002]
- crystal structure of the catalytic domain in its catalytic active Fe2+ form and as binary complex with tetrahydrobiopterin, 1.7 and 1.5 A resolution; Homo sapiens [Andersen 2001]
- hanging drop vapor diffusion method; Chromobacterium violaceum [Ronau 2014]
- hanging drop vapor diffusion method, using 0.1 M Na-HEPES, pH 7.0, 0.01 M magnesium chloride hexahydrate, 0.005 M nickel(II) chloride hexahydrate, and 15% (w/v) PEG 3350, or sitting drop vapor diffusion method, using 0.1 M Na-HEPES pH 7.0, 0.01 M magnesium chloride hexahydrate, and 15% (w/v) PEG; Chromobacterium violaceum [Ronau 2013]
- in complex with 6(R)-L-erythro-5,6,7,8-tetrahydrobiopterin and substrate analogues 3-(2-thienyl)-L-alanine or L-norleucine; Homo sapiens [Andersen 2003]
- native and selenomethyl-labelled enzyme; Pseudomonas aeruginosa [Ekstrom 2003]
- native enzyme by hanging drop method, 0.001 ml of protein solution containing 10 mg/ml protein in 20 mM Na-HEPES, 200 mM NaCl, pH 7.0, are mixed with 0.001 ml of reservoir solution containing 1.6-1.8 M ammonium sulfate, 100 mM NaCl, and 20 mM NaHepes, pH 7.5, equilibration at 4 °C, 3 weeks, cryoprotection with 25% glycerol, X-ray diffraction structure determination and analysis; Colwellia psychrerythraea 34H [Leiros 2007]
- sitting drop vapor diffusion method, using 0.1 M Bis-Tris-HCl pH 5.5, 25% (w/v) polyethylene glycol 3350, and 0.2 M magnesium chloride; Rattus norvegicus [Meisburger 2016]
- vapor diffusion method, using 140 mM Na-acetate, 70 mM Na-citrate, 100 mM Na-cacodylate (pH 6.5), and 31.5% (w/v) PEG 1000; Rattus norvegicus [Arturo 2016]
- vapor-diffusion hanging drop method at 4°C, reservoir solution contains 1 ml of 1.65-1.9 M ammonium sulfate, 40-100 mM NaCl and 20 mM HEPES pH 7.5, hanging drops are made using equal volumes of enzyme, 20 mg/ml, and reservoir solution, crystals grow in about one week, crystal structures of Fe-free apoenzyme, Fe3+-bound enzyme and Fe3+ plus 7,8-dihydro-L-biopterin-bound enzyme at 1.7 A, 2.0 A and 1.4 A resolution respectively; Chromobacterium violaceum [Erlandsen 2002]
- vapour diffusion, 1 mg enzyme dissolved in 0.1 ml 35% ammonium sulfate, 50 mM acetate, pH 6.0, 1 mM dithiothreitol, reservoir contains 60% ammonium sulfate, crystals appear after 3-4 d at 4°C; Chromobacterium violaceum [Nakata 1979]

Cloning:
- DicPAH (residue 1-415) is expressed in Escherichia coli; Dictyostelium discoideum [Zhuang 2010]
- DNA and amino acid sequence analysis of wild-type and mutant enzymes, expression of His6-tagged, catalytically active, heterozygous enzymes with one mutated allele; Homo sapiens [Leandro 2006]
- DNA and amino acid sequence determination and analysis of wild-type and mutant enzymes, overview; Homo sapiens [Lueleyap 2006]
- DNA and amino acid sequence determination and analysis, genotyping, expression of mutant enzymes in HEK-193 cells; Homo sapiens [Daniele 2008]
- expressed in COS-7 cells; Homo sapiens [Meisburger 2016, Shen 2016]
- expressed in Escherichia coli; Caenorhabditis elegans, Homo sapiens, Chromobacterium violaceum [Flydal 2010, Gersting 2010, Ronau 2014]
- expressed in Escherichia coli as a His-tagged fusion protein; Homo sapiens [Boonyapiwat 2011]
- expressed in Escherichia coli as a recombinant protein; Homo sapiens [Antypa 2010]
- expressed in Escherichia coli as fusion proteins with maltose-binding protein; Homo sapiens [Dobrowolski 2009b]
- expressed in Escherichia coli BL21 cells; Legionella pneumophila [Flydal 2012]
- expressed in Escherichia coli BL21(DE3) cells; Chromobacterium violaceum, Chloroflexus aurantiacus, Rattus norvegicus [Panay 2008, Pey 2009, Kino 2009, Roberts 2014]
- expressed in Escherichia coli BL21(DE3)/pLysS cells; Dictyostelium discoideum [Kim 2012]
- expressed in Escherichia coli BL21(DE3)pLysS cells; Chromobacterium violaceum [Ronau 2013]
- expressed in Escherichia coli BLR-DE3 cells; Rattus norvegicus [Arturo 2016]
- expressed in Escherichia coli BW25113DELTAtnaA cells; Pseudomonas fluorescens, Pseudomonas aeruginosa, Pseudomonas putida, Cupriavidus necator, Xanthomonas campestris [Carluccio 2016]
- expressed in Escherichia coli TB1 cells; Homo sapiens [Boonyapiwat 2009, Leandro 2017a]
- expressed in Hep-G2 cells; Homo sapiens [Pecimonova 2017]
- expressed in Lactobacillus plantarum strain CM PUJ411; Homo sapiens [Ramirez 2017]
- expression as maltose-binding-protein fusion protein in Escherichia coli circumvents proteolytic degradation by the host cell; Homo sapiens [Martinez 1995]
- expression in Escherichia coli; Homo sapiens, Chromobacterium violaceum [Ledley 1987, Chen 1998]
- expression of catalytic core mutant DELTA 117PheH and point mutants thereof in Escherichia coli strain C41(DE3); Rattus norvegicus [Pavon 2006]
- expression of double truncated mutant enzyme DELTAN1-102/DELTAC428-452 in Escherichia coli; Homo sapiens [Andreas Andersen 2002]
- expression of His-tagged wild-type, I65T, R261Q and V388M mutant enzymes in Escherichia coli; Homo sapiens [Leandro 2000]
- expression of truncated enzyme containing the catalytic domain and various mutants in Escherichia coli; Rattus norvegicus [Daubner 2000]
- expression of wild-type and S16E, S16Q, S16N, S16D, S16A, and S16K mutant enzyme in Escherichia coli; Rattus norvegicus [Kowlessur 1995]
- expression of wild-type and T427P mutant enzyme in Escherichia coli; Homo sapiens [Bjorgo 2001]
- expression of wild-type enzyme and Asp112-Lys452, Ser2-Gln428 and Gly103-Gln428 deletion mutants in Escherichia coli; Homo sapiens [Knappskog 1996]
- expression of wild-type, L348V, L349L and V388M mutant enzyme maltose-binding-protein fusions in Escherichia coli and COS cells; Homo sapiens [Gamez 2000]
- expression of wild-type, R270K and V388M mutant enzymes in the presence of the chemical chaperone glycerol; Homo sapiens [Leandro 2001]
- gene pah, DNA and amino acid sequence determination and analysis, genotyping of a Southern Italian population, overview; Homo sapiens [Daniele 2007]
- gene pah, DNA and amino acid sequence determination and analysis, genotyping, overview; Homo sapiens [Bercovich 2008a, Zurflueh 2008, Bercovich 2008b]
- gene pah, DNA and amino acid sequence determination of wild-type and mutant enzymes, genotyping; Homo sapiens [Wang 2007]
- gene pah, expression in Escherichia coli; Chromobacterium violaceum [Loaiza 2008]
- gene pah, expression of His-tagged enzyme in fusion with HIV transactivator of transcription protein in Escherichia coli strain BL21(DE3), subcloning in Escherichi acoli strain DH5alpha; Homo sapiens [Eavri 2007]
- gene pah, expression of His6-tagged wild-type and mutant enzymes in Escherichia coli; Homo sapiens [Nascimento 2008]
- gene pah, overexpression of His-tagged enzyme in Escherichia coli strain BL21(DE3); Colwellia psychrerythraea 34H [Leiros 2007]
- gene pah-1, expression as maltose-binding protein fusion protein in Escherichia coli; Caenorhabditis elegans [Calvo 2008]
- gene PHA, DNA sequence determination, structural and functional analyses of mutations of the PHA gene, expression of wild-type and mutant enzymes in COS-7 cells, overview; Homo sapiens [Kim 2006]
- identification and sequence analysis of enzyme mutant genes with exon deletions isolated from 59 czech phenylketonuria patients, multiplex ligation-dependent probe amplification method; Homo sapiens [Kozak 2006]
- mutant enzymes are expressed in Escherichia coli; Homo sapiens [Steventon 2009b]
- regulatory domain (amino acids 1-118) of rat phenylalanine hydroxylase is expressed in Escherichia coli; Rattus norvegicus [Li 2011]
- the catalytic domain is expressed in Escherichia coli BL21(DE3) cells; Homo sapiens [Leandro 2017b]
- the truncated enzyme PheHDELTA117 is expressed in Escherichia coli BL21(DE3) cells; Rattus norvegicus [Roberts 2013]
- truncated enzyme containing the C-terminal 336 amino acids bearing the catalytic domain; Homo sapiens [Daubner 1997]
- wild type and mutant enzyme S231F are expressed in Escherichia coli BL21(DE3) and human hepatoma cells, in the cells supplemented with sepiapterin the amount of expressed S231F PAH increases up to 25%; Homo sapiens [Stojiljkovic 2009]

Purification:
- adult and fetal liver enzyme, monoclonal antibody affinity chromatography; Homo sapiens [Yamashita 1985]
- affinity chromatography on 6,7-dimethyl-5,6,7,8-tetrahydropterin-Sepharose 4B; Rattus norvegicus [Al-Janabi 1980]
- ammonium sulfate precipitation and DEAE-Sephacel gel filtration; Chromobacterium violaceum [Panay 2008]
- ammonium sulfate, Phenyl-Sepharose, DEAE-Sepharose, recombinant enzyme; Homo sapiens [Kowlessur 1996]
- amylose column chromatography; Homo sapiens [Stojiljkovic 2009]
- distinct forms I and II differing in phosphate content and isoelectric point; Rattus norvegicus [Nakata 1980]
- double truncated mutant enzyme DELTAN1-102/DELTAC428-452; Homo sapiens [Andreas Andersen 2002]
- fetal, newborn and adult enzyme are probably identical; Homo sapiens [Woo 1974]
- glutathione-Sepharose column chromatography and Superdex S75 gel filtration; Chromobacterium violaceum [Ronau 2013]
- HiTrap Q column chromatography; Homo sapiens [Jaffe 2013]
- metal-free enzyme by extraction of copper with dithiothreitol; Chromobacterium violaceum [Carr 1995]
- Ni-NTA column chromatography; Dictyostelium discoideum [Kim 2012]
- Ni-TED 2000 column chromatography, gel filtration; Chromobacterium violaceum [Kino 2009]
- phenyl Sepharose column chromatography; Rattus norvegicus [Jaffe 2013]
- phenyl Sepharose column chromatography and HiTrap Q column chromatography; Rattus norvegicus [Arturo 2016]
- phenyl Sepharose column chromatography and Q Sepharose column chromatography, and Superdex 200 gel filtration; Rattus norvegicus [Roberts 2014]
- Phenyl-Sepharose, DEAE-Sepharose; Homo sapiens [Abita 1987]
- polyethylene glycol, Phenyl-Sepharose, DEAE-Sepharose; Bos taurus [Doskeland 1987]
- protamine, DEAE-Sephadex, acid, DEAE-cellulose, Ultrogel, hydroxylapatite, Blue dextran-phenyl-butylamine-Sepharose; Chromobacterium violaceum [Fujisawa 1987]
- pteridine affinity resin, 2 non-interconvertible forms; Macaca fascicularis [Cotton 1975]
- recombinant catalytic core mutant DELTA 117PheH and point mutants thereof from Escherichia coli strain C41(DE3); Rattus norvegicus [Pavon 2006]
- recombinant enzyme; Rattus norvegicus [Kappock 1995]
- recombinant enzyme from Escherichia coli by anion exchange chromatography and gel filtration; Chromobacterium violaceum [Loaiza 2008]
- recombinant enzyme, partially purified; Homo sapiens [Ledley 1987]
- recombinant His-tagged enzyme from Escherichia coli strain BL21 by metal affinity chromatography; Colwellia psychrerythraea 34H [Leiros 2007]
- recombinant His-tagged enzyme in fusion with HIV transactivator of transcription protein from Escherichia coli strain BL21(DE3) by nickel affinity chromatography; Homo sapiens [Eavri 2007]
- recombinant His-tagged wild-type, I65T, R261Q and V388M mutant enzymes, affinity chromatography; Homo sapiens [Leandro 2000]
- recombinant His6-tagged wild-type and mutant enzymes from Escherichia coli by nickel affinity chromatography; Homo sapiens [Nascimento 2008]
- recombinant His6-tagged, catalytically active, heterozygous enzymes with one mutated allele, from bacteria by nickel affinity chromatography, excision of the His-tag; Homo sapiens [Leandro 2006]
- recombinant maltose-binding protein-PAH fusion protein from Escherichia coli, cleavage of the fusion protein by factor Xa, gel filtration; Caenorhabditis elegans [Calvo 2008]
- recombinant maltose-binding-protein phenylalanine hydroxylase fusion protein; Homo sapiens [Martinez 1995]
- recombinant wild-type enzyme and deletion mutants; Homo sapiens [Knappskog 1996]
- recombinant wild-type S16E, S16Q, S16N, S16D, S16A, and S16K mutant enzyme; Rattus norvegicus [Kowlessur 1995]
- recombinant wild-type, L348V and V388M mutant enzyme, affinity chromatography; Homo sapiens [Gamez 2000]
- recombinant wild-type, R270K and V388M mutant enzymes expressed in the presence and absence of glycerol; Homo sapiens [Leandro 2001]
- Superdex 200 gel filtration; Homo sapiens [Dobrowolski 2009b]
- TALON resin column chromatography and Superdex 200 gel filtration; Legionella pneumophila [Flydal 2012]
- TALON Superflow metal affinity resin column chromatography and Superdex 200 gel filtration; Chloroflexus aurantiacus [Pey 2009]
- truncated enzyme containing the C-terminal 343 amino acids; Homo sapiens [Daubner 1997]
- using Ni-NTA chromatography; Homo sapiens [Boonyapiwat 2011]

Application:
- molecular biology (an automated fluorescence-based continuous real-time PAH activity assay that is faster and more efficient but as precise and accurate as standard methods is developed); Homo sapiens [Gersting 2010]
- molecular biology (bicistronic expression system is developed which allows the isolation of hybrid forms that exhibit negative interallelic complementation, and may represent a model system for studying the molecular pathogenic mechanisms of PAH gene mutations in compound heterozygous phenylketonuric patients, providing the rationale to understand the observed inconsistencies both in genotype/phenotype correlations and in the response to (6R)-L-erythro-5,6,7,8-tetrahydrobiopterin supplementation); Homo sapiens [Leandro 2011]

Enzyme: EC 1.14.16.1: phenylalanine 4-monooxygenase.

References:
[Daubner 2000] Daubner, S.C.; Melendez, J.; Fitzpatrick, P.F. Reversing the substrate specificities of phenylalanine and tyrosine hydroxylase: aspartate 425 of tyrosine hydroxylase is essential for L-DOPA formation (2000), Biochemistry, 39, 9652-9661.
[Abita 1987] Abita, J.P.; Blandin-Savoja, F.; Rey, F. Phenylalanine 4-monooxygenase from human liver (1987), Methods Enzymol., 142, 27-35.
[Doskeland 1987] Doskeland, A.P.; Doskeland, S.O.; Flatmark, T. Phenylalanine 4-monooxygenase from bovine liver (1987), Methods Enzymol., 142, 35-44.
[Fujisawa 1987] Fujisawa, H.; Nakata, H. Phenylalanine 4-monooxygenase from Chromobacterium violaceum (1987), Methods Enzymol., 142, 44-49.
[Nakata 1980] Nakata, H.; Fujisawa, H. Purification and characterization of phenylalanine 4-monooxygenase from rat liver (1980), Biochim. Biophys. Acta, 614, 313-327.
[Al-Janabi 1980] Al-Janabi, J.M. Purification of rat liver phenylalanine hydroxylase by affinity chromatography (1980), Arch. Biochem. Biophys., 200, 603-608.
[Yamashita 1985] Yamashita, M.; Minato, S.; Arai, M.; Kishida, Y.; Nagatsu, T.; Umezawa, H. Purification of phenylalanine hydroxylase from human adult and foetal livers with a monoclonal antibody (1985), Biochem. Biophys. Res. Commun., 133, 202-207.
[Ledley 1987] Ledley, F.D.; Grenett, H.E.; Woo, S.L.C. Biochemical characterization of recombinant human phenylalanine hydroxylase produced in Escherichia coli (1987), J. Biol. Chem., 262, 2228-2233.
[Cotton 1975] Cotton, R.G.H.; Grattan, P.J. Phenylalanine hydroxylase of Macaca irus A simple purification by affinity chromatography (1975), Eur. J. Biochem., 60, 427-430.
[Nakata 1979] Nakata, H.; Yamauchi, T.; Fujisawa, H. Phenylalanine hydroxylase from Chromobacterium violaceum. Purification and characterization (1979), J. Biol. Chem., 254, 1829-1833.
[Woo 1974] Woo, S.L.C.; Gillam, S.S.; Woolf, L.I. The isolation and properties of phenylalanine hydroxylase from human liver (1974), Biochem. J., 139, 741-749.
[Kowlessur 1995] Kowlessur, D.; Yang, X.J.; Kaufman, S. Further studies of the role of Ser-16 in the regulation of the activity of phenylalanine hydroxylase (1995), Proc. Natl. Acad. Sci. USA, 92, 4743-4747.
[Martinez 1995] Martinez, A.; Knappskog, P.M.; Olafsdottir, S.; Doskeland, A.P.; Eiken, H.G.; Svebak, R.M.; Bozzini, M.; Apold, J.; Flatmark, T. Expression of recombinant human phenylalanine hydroxylase as fusion protein in Escherichia coli circumvents proteolytic degradation by host cell proteases. Isolation and characterization of the wild-type enzyme (1995), Biochem. J., 306, 589-597.
[Kappock 1995] Kappock, T.J.; Harkins, P.C.; Friedenberg, S.; Caradonna, J.P. Spectroscopic and kinetic properties of unphosphorylated rat hepatic phenylalanine hydroxylase expressed in Escherichia coli. Comparison of resting and activated states (1995), J. Biol. Chem., 270, 30532-30544.
[Carr 1995] Carr, R.T.; Balasubramanian, S.; Hawkins, P.C.D.; Benkovic, S.J. Mechanism of metal-independent hydroxylation by Chromobacterium violaceum phenylalanine hydroxylase (1995), Biochemistry, 34, 7525-7532.
[Kowlessur 1996] Kowlessur, D.; Citron, B.A.; Kaufman, S. Recombinant human phenylalanine hydroxylase: novel regulatory and structural properties (1996), Arch. Biochem. Biophys., 333, 85-95.
[Knappskog 1996] Knappskog, P.M.; Flatmark, T.; Aarden, J.M.; Haavik, J.; Martinez, A. Structure/function relationships in human phenylalanine hydroxylase. Effect of terminal deletions on the oligomerization, activation and cooperativity of substrate binding to the enzyme (1996), Eur. J. Biochem., 242, 813-821.
[Daubner 1997] Daubner, S.C.; Hillas, P.J.; Fitzpatrick, P.F. Expression and characterization of the catalytic domain of human phenylalanine hydroxylase (1997), Arch. Biochem. Biophys., 348, 295-302.
[Chen 1998] Chen, D.; Frey, P.A. Phenylalanine hydroxylase from Chromobacterium violaceum. Uncoupled oxidation of tetrahydropterin and the role of iron in hydroxylation (1998), J. Biol. Chem., 273, 25594-25601.
[Gamez 2000] Gamez, A.; Perez, B.; Ugarte, M.; Desviat, L.R. Expression analysis of phenylketonuria mutations: effect on folding and stability of the phenylalanine hydroxylase protein (2000), J. Biol. Chem., 275, 29737-29742.
[Leandro 2000] Leandro, P.; Rivera, I.; Lechner, M.C.; de Almeida, I.T.; Konecki, D. The V388M mutation results in a kinetic variant form of phenylalanine hydroxylase (2000), Mol. Genet. Metab., 69, 204-212.
[Andersen 2001] Andersen, O.A.; Flatmark, T.; Hough, E. High resolution crystal structures of the catalytic domain of human phenylalanine hydroxylase in its catalytically active Fe(II) form and binary complex with tetrahydrobiopterin (2001), J. Mol. Biol., 314, 279-291.
[Leandro 2001] Leandro, P.; Lechner, M.C.; Tavares de Almeida, I.; Konecki, D. Glycerol increases the yield and activity of human phenylalanine hydroxylase mutant enzymes produced in a prokaryotic expression system (2001), Mol. Genet. Metab., 73, 173-178.
[Bjorgo 2001] Bjorgo, E.; De Carvalho, R.M.N.; Flatmark, T. A comparison of kinetic and regulatory properties of the tetrameric and dimeric forms of wild-type and Thr427->Pro mutant human phenylalanine hydroxylase. Contribution of the flexible hinge region Asp425-Gln429 to the tetramerization and cooperative substrate binding (2001), Eur. J. Biochem., 268, 997-1005.
[Andreas Andersen 2002] Andreas Andersen, O.; Flatmark, T.; Hough, E. Crystal structure of the ternary complex of the catalytic domain of human phenylalanine hydroxylase with tetrahydrobiopterin and 3-(2-thienyl)-L-alanine, and its implications for the mechanism of catalysis and substrate activation (2002), J. Mol. Biol., 320, 1095-1108.
[Erlandsen 2002] Erlandsen, H.; Kim, J.Y.; Patch, M.G.; Han, A.; Volner, A.; Abu-Omar, M.M.; Stevens, R.C. Structural comparison of bacterial and human iron-dependent phenylalanine hydroxylases: similar fold, different stability and reaction rates (2002), J. Mol. Biol., 320, 645-661.
[Ekstrom 2003] Ekstrom, F.; Stier, G.; Eaton, J.T.; Sauer, U.H. Crystallization and X-ray analysis of a bacterial non-haem iron-containing phenylalanine hydroxylase from the Gram-negative opportunistic pathogen Pseudomonas aeruginosa (2003), Acta Crystallogr. Sect. D, 59, 1310-1312.
[Andersen 2003] Andersen, O.A.; Stokka, A.J.; Flatmark, T.; Hough, E. 2.0A resolution crystal structures of the ternary complexes of human phenylalanine hydroxylase catalytic domain with tetrahydrobiopterin and 3-(2-thienyl)-L-alanine or L-norleucine: substrate specificity and molecular motions related to substrate binding (2003), J. Mol. Biol., 333, 747-757.
[Pavon 2006] Pavon, J.A.; Fitzpatrick, P.F. Insights into the catalytic mechanisms of phenylalanine and tryptophan hydroxylase from kinetic isotope effects on aromatic hydroxylation (2006), Biochemistry, 45, 11030-11037.
[Leandro 2006] Leandro, J.; Nascimento, C.; Tavares de Almeida, I.; Leandro, P. Co-expression of different subunits of human phenylalanine hydroxylase: Evidence of negative interallelic complementation (2006), Biochim. Biophys. Acta, 1762, 544-550.
[Kim 2006] Kim, S.W.; Jung, J.; Oh, H.J.; Kim, J.; Lee, K.S.; Lee, D.H.; Park, C.; Kimm, K.; Koo, S.K.; Jung, S.C. Structural and functional analyses of mutations of the human phenylalanine hydroxylase gene (2006), Clin. Chim. Acta, 365, 279-287.
[Kozak 2006] Kozak, L.; Hrabincova, E.; Kintr, J.; Horky, O.; Zapletalova, P.; Blahakova, I.; Mejstrik, P.; Prochazkova, D. Identification and characterization of large deletions in the phenylalanine hydroxylase (PAH) gene by MLPA: evidence for both homologous and non-homologous mechanisms of rearrangement (2006), Mol. Genet. Metab., 89, 300-309.
[Lueleyap 2006] Lueleyap, H.U.; Alptekin, D.; Pazarba?i, A.; Kasap, M.; Kasap, H.; Demirhindi, H.; Mungan, N.; Ozer, G.; Froster, U.G. The importance of arginine mutation for the evolutionary structure and function of phenylalanine hydroxylase gene (2006), Mutat. Res., 601, 39-45.
[Daniele 2007] Daniele, A.; Cardillo, G.; Pennino, C.; Carbone, M.T.; Scognamiglio, D.; Correra, A.; Pignero, A.; Castaldo, G.; Salvatore, F. Molecular epidemiology of phenylalanine hydroxylase deficiency in Southern Italy: a 96% detection rate with ten novel mutations (2007), Ann. Hum. Genet., 71, 185-193.
[Bercovich 2008a] Bercovich, D.; Elimelech, A.; Yardeni, T.; Korem, S.; Zlotogora, J.; Gal, N.; Goldstein, N.; Vilensky, B.; Segev, R.; Avraham, S.; Loewenthal, R.; Schwartz, G.; Anikster, Y. A mutation analysis of the phenylalanine hydroxylase (PAH) gene in the Israeli population (2008), Ann. Hum. Genet., 72, 305-309.
[Daniele 2008] Daniele, A.; Cardillo, G.; Pennino, C.; Carbone, M.T.; Scognamiglio, D.; Esposito, L.; Correra, A.; Castaldo, G.; Zagari, A.; Salvatore, F. Five human phenylalanine hydroxylase proteins identified in mild hyperphenylalaninemia patients are disease-causing variants (2008), Biochim. Biophys. Acta, 1782, 378-384.
[Calvo 2008] Calvo, A.C.; Pey, A.L.; Ying, M.; Loer, C.M.; Martinez, A. Anabolic function of phenylalanine hydroxylase in Caenorhabditis elegans (2008), FASEB J., 22, 3046-3058.
[Wang 2007] Wang, L.; Surendran, S.; Michals-Matalon, K.; Bhatia, G.; Tanskley, S.; Koch, R.; Grady, J.; Tyring, S.K.; Stevens, R.C.; Guttler, F.; Matalon, R. Mutations in the regulatory domain of phenylalanine hydroxylase and response to tetrahydrobiopterin (2007), Genet. Test., 11, 174-178.
[Zurflueh 2008] Zurflueh, M.R.; Zschocke, J.; Lindner, M.; Feillet, F.; Chery, C.; Burlina, A.; Stevens, R.C.; Thoeny, B.; Blau, N. Molecular genetics of tetrahydrobiopterin-responsive phenylalanine hydroxylase deficiency (2008), Hum. Mutat., 29, 167-175.
[Loaiza 2008] Loaiza, A.; Armstrong, K.M.; Baker, B.M.; Abu-Omar, M.M. Kinetics of thermal unfolding of phenylalanine hydroxylase variants containing different metal cofactors (FeII, CoII, and ZnII) and their isokinetic relationship (2008), Inorg. Chem., 47, 4877-4883.
[Leiros 2007] Leiros, H.K.; Pey, A.L.; Innselset, M.; Moe, E.; Leiros, I.; Steen, I.H.; Martinez, A. Structure of phenylalanine hydroxylase from Colwellia psychrerythraea 34H, a monomeric cold active enzyme with local flexibility around the active site and high overall stability (2007), J. Biol. Chem., 282, 21973-21986.
[Eavri 2007] Eavri, R.; Lorberboum-Galski, H. A novel approach for enzyme replacement therapy. The use of phenylalanine hydroxylase-based fusion proteins for the treatment of phenylketonuria (2007), J. Biol. Chem., 282, 23402-23409.
[Bercovich 2008b] Bercovich, D.; Elimelech, A.; Zlotogora, J.; Korem, S.; Yardeni, T.; Gal, N.; Goldstein, N.; Vilensky, B.; Segev, R.; Avraham, S.; Loewenthal, R.; Schwartz, G.; Anikster, Y. Genotype-phenotype correlations analysis of mutations in the phenylalanine hydroxylase (PAH) gene (2008), J. Hum. Genet., 53, 407-418.
[Nascimento 2008] Nascimento, C.; Leandro, J.; Tavares de Almeida, I.; Leandro, P. Modulation of the activity of newly synthesized human phenylalanine hydroxylase mutant proteins by low-molecular-weight compounds (2008), Protein J., 27, 392-400.
[Panay 2008] Panay, A.J.; Fitzpatrick, P.F. Kinetic isotope effects on aromatic and benzylic hydroxylation by Chromobacterium violaceum phenylalanine hydroxylase as probes of chemical mechanism and reactivity (2008), Biochemistry, 47, 11118-11124.
[Pey 2009] Pey, A.L.; Martinez, A. Iron binding effects on the kinetic stability and unfolding energetics of a thermophilic phenylalanine hydroxylase from Chloroflexus aurantiacus (2009), J. Biol. Inorg. Chem., 14, 521-531.
[Kino 2009] Kino, K.; Hara, R.; Nozawa, A. Enhancement of L-tryptophan 5-hydroxylation activity by structure-based modification of L-phenylalanine 4-hydroxylase from Chromobacterium violaceum (2009), J. Biosci. Bioeng., 108, 184-189.
[Dobrowolski 2009b] Dobrowolski, S.F.; Pey, A.L.; Koch, R.; Levy, H.; Ellingson, C.C.; Naylor, E.W.; Martinez, A. Biochemical characterization of mutant phenylalanine hydroxylase enzymes and correlation with clinical presentation in hyperphenylalaninaemic patients (2009), J. Inherit. Metab. Dis., 32, 10-21.
[Boonyapiwat 2009] Boonyapiwat, B.; Panaretou, B.; Forbes, B.; Mitchell, S.C.; Steventon, G.B. Human phenylalanine monooxygenase and thioether metabolism (2009), J. Pharm. Pharmacol., 61, 63-67.
[Steventon 2009b] Steventon, G.B.; Mitchell, S.C.; Perez, B.; Desviat, L.R.; Ugarte, M. The activity of wild type and mutant phenylalanine hydroxylase with respect to the C-oxidation of phenylalanine and the S-oxidation of S-carboxymethyl-L-cysteine (2009), Mol. Genet. Metab., 96, 27-31.
[Stojiljkovic 2009] Stojiljkovic, M.; Perez, B.; Desviat, L.R.; Aguado, C.; Ugarte, M.; Pavlovic, S. The missense p.S231F phenylalanine hydroxylase gene mutation causes complete loss of enzymatic activity in vitro (2009), Protein J., 28, 294-299.
[Zhuang 2010] Zhuang, N.; Seo, K.H.; Chen, C.; Kim, H.L.; Park, Y.S.; Lee, K.H. Purification, crystallization and crystallographic analysis of Dictyostelium discoideum phenylalanine hydroxylase in complex with dihydrobiopterin and FeIII (2010), Acta Crystallogr. Sect. F, 66, 463-466.
[Flydal 2010] Flydal, M.I.; Mohn, T.C.; Pey, A.L.; Siltberg-Liberles, J.; Teigen, K.; Martinez, A. Superstoichiometric binding of L-Phe to phenylalanine hydroxylase from Caenorhabditis elegans: evolutionary implications (2010), Amino Acids, 39, 1463-1475.
[Li 2011] Li, J.; Ilangovan, U.; Daubner, S.C.; Hinck, A.P.; Fitzpatrick, P.F. Direct evidence for a phenylalanine site in the regulatory domain of phenylalanine hydroxylase (2011), Arch. Biochem. Biophys., 505, 250-255.
[Leandro 2011] Leandro, J.; Leandro, P.; Flatmark, T. Heterotetrameric forms of human phenylalanine hydroxylase: co-expression of wild-type and mutant forms in a bicistronic system (2011), Biochim. Biophys. Acta, 1812, 602-612.
[Gersting 2010] Gersting, S.W.; Staudigl, M.; Truger, M.S.; Messing, D.D.; Danecka, M.K.; Sommerhoff, C.P.; Kemter, K.F.; Muntau, A.C. Activation of phenylalanine hydroxylase induces positive cooperativity toward the natural cofactor (2010), J. Biol. Chem., 285, 30686-30697.
[Boonyapiwat 2011] Boonyapiwat, B.; Mitchell, S.; Steventon, G. Recombinant heteromeric phenylalanine monooxygenase and the oxygenation of carbon and sulfur substrates (2011), J. Pharm. Pharmacol., 63, 558-564.
[Antypa 2010] Antypa, A.; Rebello, C.; Biernacka, A.; Krajewski, K.; Cassam, J.; Mitchell, S.C.; Steventon, G.B. Post-translational activation of human phenylalanine 4-monooxygenase from an endobiotic to a xenobiotic enzyme by reactive oxygen and reactive nitrogen species (2010), Xenobiotica, 40, 319-330.
[Jaffe 2013] Jaffe, E.K.; Stith, L.; Lawrence, S.H.; Andrake, M.; Dunbrack, R.L. A new model for allosteric regulation of phenylalanine hydroxylase: implications for disease and therapeutics (2013), Arch. Biochem. Biophys., 530, 73-82.
[Roberts 2013] Roberts, K.M.; Pavon, J.A.; Fitzpatrick, P.F. Kinetic mechanism of phenylalanine hydroxylase: intrinsic binding and rate constants from single-turnover experiments (2013), Biochemistry, 52, 1062-1073.
[Ronau 2013] Ronau, J.A.; Paul, L.N.; Fuchs, J.E.; Corn, I.R.; Wagner, K.T.; Liedl, K.R.; Abu-Omar, M.M.; Das, C. An additional substrate binding site in a bacterial phenylalanine hydroxylase (2013), Eur. Biophys. J., 42, 691-708.
[Kim 2012] Kim, H.L.; Park, M.B.; Kim, Y.; Yang, Y.G.; Lee, S.W.; Zhuang, N.; Lee, K.H.; Park, Y.S. Dictyostelium phenylalanine hydroxylase is activated by its substrate phenylalanine (2012), FEBS Lett., 586, 3596-3600.
[Flydal 2012] Flydal, M.I.; Chatfield, C.H.; Zheng, H.; Gunderson, F.F.; Aubi, O.; Cianciotto, N.P.; Martinez, A. Phenylalanine hydroxylase from Legionella pneumophila is a thermostable enzyme with a major functional role in pyomelanin synthesis (2012), PLoS ONE, 7, e46209.
[Ronau 2014] Ronau, J.A.; Paul, L.N.; Fuchs, J.E.; Liedl, K.R.; Abu-Omar, M.M.; Das, C. A conserved acidic residue in phenylalanine hydroxylase contributes to cofactor affinity and catalysis (2014), Biochemistry, 53, 6834-6848 .
[Roberts 2014] Roberts, K.M.; Khan, C.A.; Hinck, C.S.; Fitzpatrick, P.F. Activation of phenylalanine hydroxylase by phenylalanine does not require binding in the active site (2014), Biochemistry, 53, 7846-7853 .
[Ramirez 2017] Ramirez, A.M.; Rodriguez-Lopez, A.; Ardila, A.; Beltran, L.; Patarroyo, C.A.; Melendez, A.D.P.; Sanchez, O.F.; Almeciga-Diaz, C.J. Production of human recombinant phenylalanine hydroxylase in Lactobacillus plantarum for gastrointestinal delivery (2017), Eur. J. Pharm. Sci., 109, 48-55 .
[Leandro 2017a] Leandro, J.; Stokka, A.J.; Teigen, K.; Andersen, O.A.; Flatmark, T. Substituting Tyr138 in the active site loop of human phenylalanine hydroxylase affects catalysis and substrate activation (2017), FEBS Open Bio, 7, 1026-1036 .
[Leandro 2017b] Leandro, J.; Saraste, J.; Leandro, P.; Flatmark, T. PKU mutation p.G46S prevents the stereospecific binding of L-phenylalanine to the dimer of human phenylalanine hydroxylase regulatory domain (2017), FEBS open bio, 7, 195-203 .
[Pecimonova 2017] Pecimonova, M.; Polak, E.; Csicsay, F.; Reblova, K.; Stojiljkovic, M.; Levarski, Z.; Skultety, L.; Kadasi, L.; Soltysova, A. Functional and structural characterisation of 5 missense mutations of the phenylalanine hydroxylase (2017), Gen. Physiol. Biophys., 36, 361-371 .
[Meisburger 2016] Meisburger, S.P.; Taylor, A.B.; Khan, C.A.; Zhang, S.; Fitzpatrick, P.F.; Ando, N. Domain movements upon activation of phenylalanine hydroxylase characterized by crystallography and chromatography-coupled small-angle X-ray scattering (2016), J. Am. Chem. Soc., 138, 6506-6516 .
[Carluccio 2016] Carluccio, C.; Fraternali, F.; Salvatore, F.; Fornili, A.; Zagari, A. Towards the identification of the allosteric Phe-binding site in phenylalanine hydroxylase (2016), J. Biomol. Struct. Dyn., 34, 497-507 .
[Shen 2016] Shen, N.; Heintz, C.; Thiel, C.; Okun, J.G.; Hoffmann, G.F.; Blau, N. Co-expression of phenylalanine hydroxylase variants and effects of interallelic complementation on in vitro enzyme activity and genotype-phenotype correlation (2016), Mol. Genet. Metab., 117, 328-335 .
[Arturo 2016] Arturo, E.; Gupta, K.; Héroux, A.; Stith, L.; Cross, P.; Parker, E.; Loll, P.; Jaffe, E. First structure of full-length mammalian phenylalanine hydroxylase reveals the architecture of an autoinhibited tetramer (2016), Proc. Natl. Acad. Sci. USA, 113, 2394-2399 .